EC 4.1.2.4: deoxyribose-phosphate aldolase

Reaction catalysed:
- 2-deoxy-D-ribose 5-phosphate = D-glyceraldehyde 3-phosphate + acetaldehyde
Other names: 2-deoxy-D-ribose-5-phosphate acetaldehyde-lyase; deoxyriboaldolase; phosphodeoxyriboaldolase
Class: Lyases (EC 4.-.-.-) > Carbon-carbon lyases (EC 4.1.-.-) > Aldehyde-lyases (EC 4.1.2.-)
Rhea reactions: 2-deoxy-D-ribose 5-phosphate = D-glyceraldehyde 3-phosphate + acetaldehyde (RHEA:12821)
Pathways recorded on its proteins:
- Carbohydrate degradation; 2-deoxy-D-ribose 1-phosphate degradation; D-glyceraldehyde 3-phosphate and acetaldehyde from 2-deoxy-alpha-D-ribose 1-phosphate (337)

Swiss-Prot proteins (338 in 324 organisms):
- Acholeplasma laidlawii (strain PG-8A): deoC (A9NG35)
- Aciduliprofundum boonei (strain DSM 19572 / T469): deoC (B5IEU6)
- Actinobacillus pleuropneumoniae serotype 3 (strain JL03): deoC (B0BPV4)
- Actinobacillus pleuropneumoniae serotype 5b (strain L20): deoC (A3N123)
- Actinobacillus pleuropneumoniae serotype 7 (strain AP76): deoC (B3H1P7)
- Actinobacillus succinogenes (strain ATCC 55618 / DSM 22257 / CCUG 43843 / 130Z): deoC (A6VQW4)
- Aeromonas hydrophila subsp. hydrophila (strain ATCC 7966 / DSM 30187 / BCRC 13018 / CCUG 14551 / JCM 1027 / KCTC 2358 / NCIMB 9240 / NCTC 8049): deoC (A0KPE4)
- Aeromonas salmonicida (strain A449): deoC (A4SRU4)
- Aeropyrum pernix (strain ATCC 700893 / DSM 11879 / JCM 9820 / NBRC 100138 / K1): deoC (Q9Y948)
- Agrobacterium fabrum (strain C58 / ATCC 33970) (Agrobacterium tumefaciens (strain C58)): deoC (Q8UJ09)
- Aliivibrio fischeri (strain ATCC 700601 / ES114) (Vibrio fischeri): deoC (Q5E7J7)
- Aliivibrio fischeri (strain MJ11) (Vibrio fischeri): deoC (B5FA98)
- Aliivibrio salmonicida (strain LFI1238) (Vibrio salmonicida (strain LFI1238)): deoC (B6ENG3)
- Alkaliphilus oremlandii (strain OhILAs) (Clostridium oremlandii (strain OhILAs)): deoC (A8MH18)
- Aquifex aeolicus (strain VF5): deoC (O66540)
- Bacillus anthracis: deoC (Q81RZ3)
- Bacillus anthracis (strain A0248): deoC (C3P786)
- Bacillus anthracis (strain CDC 684 / NRRL 3495): deoC (C3L6K8)
- Bacillus cereus (strain 03BB102): deoC (C1EQH0)
- Bacillus cereus (strain AH187): deoC (B7HMQ9)
- Bacillus cereus (strain AH820): deoC (B7JJK4)
- Bacillus cereus (strain ATCC 10987 / NRS 248): deoC (Q73A11)
- Bacillus cereus (strain ATCC 14579 / DSM 31 / CCUG 7414 / JCM 2152 / NBRC 15305 / NCIMB 9373 / NCTC 2599 / NRRL B-3711): deoC (Q81EY8)
- Bacillus cereus (strain B4264): deoC (B7HIT0)
- Bacillus cereus (strain G9842): deoC (B7IS80)
- Bacillus cereus (strain Q1): deoC (B9IXA5)
- Bacillus cereus (strain ZK / E33L): deoC (Q63CR9)
- Bacillus cytotoxicus (strain DSM 22905 / CIP 110041 / 391-98 / NVH 391-98): deoC (A7GNS8)
- Bacillus licheniformis (strain ATCC 14580 / DSM 13 / JCM 2505 / CCUG 7422 / NBRC 12200 / NCIMB 9375 / NCTC 10341 / NRRL NRS-1264 / Gibson 46): deoC1 (Q65H59), deoC2 (Q65D22)
- Bacillus mycoides (strain KBAB4) (Bacillus weihenstephanensis): deoC (A9VQK2)
- Bacillus pumilus (strain SAFR-032): deoC (A8FJ14)
- Bacillus subtilis (strain 168): deoC (P39121)
- Bacillus thuringiensis subsp. konkukian (strain 97-27): deoC (Q6HK62)
- Bacillus velezensis (strain DSM 23117 / BGSC 10A6 / LMG 26770 / FZB42) (Bacillus amyloliquefaciens subsp. plantarum): deoC (A7ZAF1)
- Bacteroides thetaiotaomicron (strain ATCC 29148 / DSM 2079 / JCM 5827 / CCUG 10774 / NCTC 10582 / VPI-5482 / E50): deoC (Q89ZF2)
- Bdellovibrio bacteriovorus (strain ATCC 15356 / DSM 50701 / NCIMB 9529 / HD100): deoC (Q6MGR8)
- Bos taurus (Bovine): DERA (Q3T0V9)
- Brevibacillus brevis (strain 47 / JCM 6285 / NBRC 100599): deoC (C0ZB54)
- Burkholderia cenocepacia (strain ATCC BAA-245 / DSM 16553 / LMG 16656 / NCTC 13227 / J2315 / CF5610) (Burkholderia cepacia (strain J2315)): deoC (B4ENZ2)
- Burkholderia cenocepacia (strain HI2424): deoC (A0KCV5)
- Burkholderia lata (strain ATCC 17760 / DSM 23089 / LMG 22485 / NCIMB 9086 / R18194 / 383): deoC (Q39NL8)
- Burkholderia orbicola (strain AU 1054): deoC (Q1BVA7)
- Burkholderia orbicola (strain MC0-3): deoC (B1KCV0)
- Caenorhabditis elegans: F09E5.3 (Q19264)
- Caldanaerobacter subterraneus subsp. tengcongensis (strain DSM 15242 / JCM 11007 / NBRC 100824 / MB4) (Thermoanaerobacter tengcongensis): deoC (Q8RB49)
- Caldicellulosiruptor saccharolyticus (strain ATCC 43494 / DSM 8903 / Tp8T 6331): deoC (A4XLW0)
- Carboxydothermus hydrogenoformans (strain ATCC BAA-161 / DSM 6008 / Z-2901): deoC (Q3ABV0)
- Chromobacterium violaceum (strain ATCC 12472 / DSM 30191 / JCM 1249 / CCUG 213 / NBRC 12614 / NCIMB 9131 / NCTC 9757 / MK): deoC (Q7NRS9)
- Clostridioides difficile (strain 630) (Peptoclostridium difficile): deoC (Q18C22)
- Clostridium acetobutylicum (strain ATCC 824 / DSM 792 / JCM 1419 / IAM 19013 / LMG 5710 / NBRC 13948 / NRRL B-527 / VKM B-1787 / 2291 / W): deoC (Q97IU5)
- Clostridium botulinum (strain 657 / Type Ba4): deoC (C3KVW7)
- Clostridium botulinum (strain ATCC 19397 / Type A): deoC (A7FU73)
- Clostridium botulinum (strain Alaska E43 / Type E3): deoC (B2V184)
- Clostridium botulinum (strain Eklund 17B / Type B): deoC (B2TL86)
- Clostridium botulinum (strain Hall / ATCC 3502 / NCTC 13319 / Type A): deoC (A5I237)
- Clostridium botulinum (strain Kyoto / Type A2): deoC (C1FN33)
- Clostridium botulinum (strain Langeland / NCTC 10281 / Type F): deoC (A7GDP8)
- Clostridium botulinum (strain Loch Maree / Type A3): deoC (B1L1S5)
- Clostridium botulinum (strain Okra / Type B1): deoC (B1ILA1)
- Clostridium kluyveri (strain ATCC 8527 / DSM 555 / NBRC 12016 / NCIMB 10680 / K1): deoC (A5N0Z3)
- Clostridium kluyveri (strain NBRC 12016): deoC (B9E4U5)
- Clostridium novyi (strain NT): deoC (A0PYX5)
- Clostridium perfringens (strain 13 / Type A): deoC (Q8XIR2)
- Clostridium perfringens (strain ATCC 13124 / DSM 756 / JCM 1290 / NCIMB 6125 / NCTC 8237 / Type A): deoC (Q0TNQ8)
- Clostridium perfringens (strain SM101 / Type A): deoC (Q0SRC4)
- Clostridium tetani (strain Massachusetts / E88): deoC (Q892U4)
- Coccidioides immitis (strain RS) (Valley fever fungus): CIMG_00461 (P0CH94)
- Coprothermobacter proteolyticus (strain ATCC 35245 / DSM 5265 / OCM 4 / BT): deoC (B5Y7V3)
- Corynebacterium aurimucosum (strain ATCC 700975 / DSM 44827 / CIP 107346 / CN-1) (Corynebacterium nigricans): deoC (C3PI20)
- Corynebacterium diphtheriae (strain ATCC 700971 / NCTC 13129 / Biotype gravis): deoC (Q6NJX0)
- Corynebacterium efficiens (strain DSM 44549 / YS-314 / AJ 12310 / JCM 11189 / NBRC 100395): deoC (Q8FSJ0)
- Corynebacterium glutamicum (strain ATCC 13032 / DSM 20300 / JCM 1318 / BCRC 11384 / CCUG 27702 / LMG 3730 / NBRC 12168 / NCIMB 10025 / NRRL B-2784 / 534): deoC (Q8NTC4)
- Corynebacterium jeikeium (strain K411): deoC (Q4JSV3)
- Crocosphaera subtropica (strain ATCC 51142 / BH68) (Cyanothece sp. (strain ATCC 51142)): deoC (B1WW41)
- Cronobacter sakazakii (strain ATCC BAA-894) (Enterobacter sakazakii): deoC (A7MGB0)
- Cutibacterium acnes (strain DSM 16379 / KPA171202) (Propionibacterium acnes): deoC1 (Q6A8F1), deoC2 (Q6A655)
- Cyanothece sp. (strain PCC 7425 / ATCC 29141): deoC (B8HXS4)
- Deinococcus radiodurans (strain ATCC 13939 / DSM 20539 / JCM 16871 / CCUG 27074 / LMG 4051 / NBRC 15346 / NCIMB 9279 / VKM B-1422 / R1): deoC (Q9RV25)
- Desulfitobacterium hafniense (strain DSM 10664 / DCB-2): deoC (B8FUK9)
- Desulfitobacterium hafniense (strain Y51): deoC (Q24SU9)
- Desulfotalea psychrophila (strain LSv54 / DSM 12343): deoC (Q6ALS3)
- Dictyoglomus turgidum (strain DSM 6724 / Z-1310): deoC (B8E0F1)
- Edwardsiella ictaluri (strain 93-146): deoC (C5BHJ2)
- Elusimicrobium minutum (strain Pei191): deoC (B2KBN0)
- Enterobacter sp. (strain 638): deoC (A4W698)
- Enterococcus faecalis (strain ATCC 700802 / V583): deoC (Q839J1)
- Erwinia tasmaniensis (strain DSM 17950 / CFBP 7177 / CIP 109463 / NCPPB 4357 / Et1/99): deoC (B2VH50)
- Escherichia coli (strain 55989 / EAEC): deoC (B7LEM7)
- Escherichia coli (strain ATCC 8739 / DSM 1576 / NBRC 3972 / NCIMB 8545 / WDCM 00012 / Crooks): deoC (B1IS38)
- Escherichia coli (strain K12 / DH10B): deoC (B1XFJ1)
- Escherichia coli (strain K12 / MC4100 / BW2952): deoC (C4ZT63)
- Escherichia coli (strain K12): deoC (P0A6L0)
- Escherichia coli (strain SE11): deoC (B6I6M8)
- Escherichia coli (strain SMS-3-5 / SECEC): deoC (B1LEI6)
- Escherichia coli O127:H6 (strain E2348/69 / EPEC): deoC (B7UR09)
- Escherichia coli O139:H28 (strain E24377A / ETEC): deoC (A7ZVS4)
- Escherichia coli O157:H7: deoC (Q8XB36)
- Escherichia coli O157:H7 (strain EC4115 / EHEC): deoC (B5Z4R3)
- Escherichia coli O17:K52:H18 (strain UMN026 / ExPEC): deoC (B7NH49)
- Escherichia coli O1:K1 / APEC: deoC (A1AJU8)
- Escherichia coli O45:K1 (strain S88 / ExPEC): deoC (B7MNI8)
- Escherichia coli O6:H1 (strain CFT073 / ATCC 700928 / UPEC): deoC (P0A6L1)
- Escherichia coli O6:K15:H31 (strain 536 / UPEC): deoC (Q0T8T2)
- Escherichia coli O7:K1 (strain IAI39 / ExPEC): deoC (B7NW61)
- Escherichia coli O8 (strain IAI1): deoC (B7LXU3)
- Escherichia coli O81 (strain ED1a): deoC (B7N2V7)
- Escherichia coli O9:H4 (strain HS): deoC (A8A8B0)
- Escherichia fergusonii (strain ATCC 35469 / DSM 13698 / CCUG 18766 / IAM 14443 / JCM 21226 / LMG 7866 / NBRC 102419 / NCTC 12128 / CDC 0568-73): deoC (B7LNS1)
- Exiguobacterium artemiae (strain DSM 17290 / CCUG 55495 / CIP 109462 / JCM 13490 / 255-15) (Exiguobacterium sibiricum): deoC (B1YKT7)
- Exiguobacterium sp. (strain ATCC BAA-1283 / AT1b): deoC (C4L415)
- Finegoldia magna (strain ATCC 29328 / DSM 20472 / WAL 2508) (Peptostreptococcus magnus): deoC (B0S0N1)
- Frankia alni (strain DSM 45986 / CECT 9034 / ACN14a): deoC (Q0RRG0)
- Geobacillus kaustophilus (strain HTA426): deoC (Q5KX02)
- Geobacillus sp. (strain WCH70): deoC (C5D4T6)
- Geobacillus thermodenitrificans (strain NG80-2): deoC (A4IR26)
- Glaesserella parasuis serovar 5 (strain SH0165) (Haemophilus parasuis): deoC (B8F671)
- Gloeobacter violaceus (strain ATCC 29082 / PCC 7421): deoC (Q7NFI7)
- Gloeothece citriformis (strain PCC 7424) (Cyanothece sp. (strain PCC 7424)): deoC (B7K8P2)
- Haemophilus ducreyi (strain 35000HP / ATCC 700724): deoC (Q7VMS9)
- Haemophilus influenzae (strain 86-028NP): deoC (Q4QLH8)
- Haemophilus influenzae (strain ATCC 51907 / DSM 11121 / KW20 / Rd): deoC (P44430)
- Haemophilus influenzae (strain PittEE): deoC (A5UCY8)
- Halalkalibacterium halodurans (strain ATCC BAA-125 / DSM 18197 / FERM 7344 / JCM 9153 / C-125) (Bacillus halodurans): deoC (Q9KD67)
- Haloarcula marismortui (strain ATCC 43049 / DSM 3752 / JCM 8966 / VKM B-1809) (Halobacterium marismortui): deoC (Q5UX95)
- Halobacterium salinarum (strain ATCC 29341 / DSM 671 / R1): deoC (B0R6I6)
- Halobacterium salinarum (strain ATCC 700922 / JCM 11081 / NRC-1) (Halobacterium halobium): deoC (Q9HP08)
- Haloquadratum walsbyi (strain DSM 16790 / HBSQ001): deoC (Q18FF3)
- Halorubrum lacusprofundi (strain ATCC 49239 / DSM 5036 / JCM 8891 / ACAM 34): deoC (B9LR64)
- Histophilus somni (strain 129Pt) (Haemophilus somnus): deoC (Q0I2N7)
- Histophilus somni (strain 2336) (Haemophilus somnus): deoC (B0UTU0)
- Homo sapiens (Human): DERA (Q9Y315)
- Klebsiella pneumoniae subsp. pneumoniae (strain ATCC 700721 / MGH 78578): deoC (A6T962)
- Klebsiella variicola (strain 342) (Klebsiella pneumoniae): deoC (B5Y277)
- Kocuria rhizophila (strain ATCC 9341 / DSM 348 / NBRC 103217 / DC2201): deoC (B2GG36)
- Lachnospira eligens (strain ATCC 27750 / DSM 3376 / VPI C15-48 / C15-B4) (Eubacterium eligens): deoC (C4Z3P0)
- Lactiplantibacillus plantarum (strain ATCC BAA-793 / NCIMB 8826 / WCFS1) (Lactobacillus plantarum): deoC (Q88Z64)
- Lactobacillus acidophilus (strain ATCC 700396 / NCK56 / N2 / NCFM): deoC (Q5FLZ2)
- Lactobacillus johnsonii (strain CNCM I-12250 / La1 / NCC 533): deoC (Q74IA4)
- Lactococcus lactis subsp. cremoris (strain MG1363): deoC (A2RK45)
- Lactococcus lactis subsp. cremoris (strain SK11): deoC (Q02YD6)
- Lactococcus lactis subsp. lactis (strain IL1403) (Streptococcus lactis): deoC (Q9CFM7)
- Latilactobacillus sakei subsp. sakei (strain 23K) (Lactobacillus sakei subsp. sakei): deoC (Q38XI2)
- Listeria innocua serovar 6a (strain ATCC BAA-680 / CLIP 11262): deoC (Q92A19)
- Listeria monocytogenes serotype 4a (strain HCC23): deoC (B8DBT6)
- Listeria monocytogenes serotype 4b (strain CLIP80459): deoC (C1KWT9)
- Listeria monocytogenes serotype 4b (strain F2365): deoC (Q71Y27)
- Listeria monocytogenes serovar 1/2a (strain ATCC BAA-679 / EGD-e): deoC (Q8Y5R1)
- Listeria welshimeri serovar 6b (strain ATCC 35897 / DSM 20650 / CCUG 15529 / CIP 8149 / NCTC 11857 / SLCC 5334 / V8): deoC (A0AKA1)
- Lysinibacillus sphaericus (strain C3-41): deoC (B1HTK8)
- Macrococcoides caseolyticum (strain JCSC5402) (Macrococcus caseolyticus): deoC (B9E8I5)
- Malacoplasma penetrans (strain HF-2) (Mycoplasma penetrans): deoC (Q8EWT4)
- Mannheimia succiniciproducens (strain KCTC 0769BP / MBEL55E): deoC (Q65WA1)
- Mesomycoplasma hyopneumoniae (strain 232) (Mycoplasma hyopneumoniae): deoC (Q600B2)
- Mesomycoplasma hyopneumoniae (strain 7448) (Mycoplasma hyopneumoniae): deoC (Q4A7J6)
- Mesomycoplasma hyopneumoniae (strain J / ATCC 25934 / NCTC 10110) (Mycoplasma hyopneumoniae): deoC (Q4A9F7)
- Mesoplasma florum (strain ATCC 33453 / NBRC 100688 / NCTC 11704 / L1) (Acholeplasma florum): deoC1 (Q6F1Z6), deoC2 (Q6F0H8)
- Metamycoplasma arthritidis (strain 158L3-1) (Mycoplasma arthritidis): deoC (B3PM95)
- Metamycoplasma hominis (Mycoplasma hominis): deoC (P43048)
- Methanocella arvoryzae (strain DSM 22066 / NBRC 105507 / MRE50): deoC (Q0W6M2)
- Methanothermobacter thermautotrophicus (strain ATCC 29096 / DSM 1053 / JCM 10044 / NBRC 100330 / Delta H) (Methanobacterium thermoautotrophicum): deoC (O26909)
- Micrococcus luteus (strain ATCC 4698 / DSM 20030 / JCM 1464 / CCM 169 / CCUG 5858 / IAM 1056 / NBRC 3333 / NCIMB 9278 / NCTC 2665 / VKM Ac-2230) (Micrococcus lysodeikticus): deoC (C5C9E5)
- Microcystis aeruginosa (strain NIES-843 / IAM M-2473): deoC (B0JK91)
- Mus musculus (Mouse): Dera (Q91YP3)
- Mycobacterium avium (strain 104): deoC (A0QLL2)
- Mycobacterium bovis (strain ATCC BAA-935 / AF2122/97): deoC (P63930)
- Mycobacterium bovis (strain BCG / Pasteur 1173P2): deoC (A1KFV2)
- Mycobacterium bovis (strain BCG / Tokyo 172 / ATCC 35737 / TMC 1019): deoC (C1AKF6)
- Mycobacterium leprae (strain Br4923): deoC (B8ZT93)
- Mycobacterium leprae (strain TN): deoC (Q9CB45)
- Mycobacterium marinum (strain ATCC BAA-535 / M): deoC (B2HQU3)
- Mycobacterium tuberculosis (strain ATCC 25177 / H37Ra): deoC (A5TZK6)
- Mycobacterium tuberculosis (strain ATCC 25618 / H37Rv): deoC (P9WP03)
- Mycobacterium tuberculosis (strain CDC 1551 / Oshkosh): deoC (P9WP02)
- Mycobacterium ulcerans (strain Agy99): deoC (A0PVY3)
- Mycolicibacterium paratuberculosis (strain ATCC BAA-968 / K-10) (Mycobacterium paratuberculosis): deoC (Q73SV2)
- Mycoplasma capricolum subsp. capricolum (strain California kid / ATCC 27343 / NCTC 10154): deoC (Q2SRA7)
- Mycoplasma mobile (strain ATCC 43663 / 163K / NCTC 11711) (Mesomycoplasma mobile): deoC (Q6KHA7)
- Mycoplasma mycoides subsp. mycoides SC (strain CCUG 32753 / NCTC 10114 / PG1): deoC (Q6MSE7)
- Mycoplasmoides gallisepticum (strain R(low / passage 15 / clone 2)) (Mycoplasma gallisepticum): deoC (Q7NAQ0)
- Mycoplasmoides genitalium (strain ATCC 33530 / DSM 19775 / NCTC 10195 / G37) (Mycoplasma genitalium): deoC (P47296)
- Mycoplasmoides pirum (Mycoplasma pirum): deoC (P47722)
- Mycoplasmoides pneumoniae (strain ATCC 29342 / M129 / Subtype 1) (Mycoplasma pneumoniae): deoC (P09924)
- Mycoplasmopsis pulmonis (strain UAB CTIP) (Mycoplasma pulmonis): deoC (Q98QP7)
- Mycoplasmopsis synoviae (strain 53) (Mycoplasma synoviae): deoC (Q4A5W6)
- Natranaerobius thermophilus (strain ATCC BAA-1301 / DSM 18059 / JW/NM-WN-LF): deoC (B2A4J4)
- Natronomonas pharaonis (strain ATCC 35678 / DSM 2160 / CIP 103997 / JCM 8858 / NBRC 14720 / NCIMB 2260 / Gabara) (Halobacterium pharaonis): deoC (Q3IQA5)
- Nocardia farcinica (strain IFM 10152): deoC (Q5YP36)
- Nostoc sp. (strain PCC 7120 / SAG 25.82 / UTEX 2576): deoC (Q8YPM0)
- Oceanobacillus iheyensis (strain DSM 14371 / CIP 107618 / JCM 11309 / KCTC 3954 / HTE831): deoC1 (Q8EPW8), deoC2 (Q8EMT9)
- Pasteurella multocida (strain Pm70): deoC (P57937)
- Pectobacterium atrosepticum (strain SCRI 1043 / ATCC BAA-672) (Erwinia carotovora subsp. atroseptica): deoC (Q6D3R0)
- Pectobacterium carotovorum subsp. carotovorum (strain PC1): deoC (C6DEP1)
- Photobacterium profundum (strain SS9): deoC (Q6LUH4)
- Photorhabdus laumondii subsp. laumondii (strain DSM 15139 / CIP 105565 / TT01) (Photorhabdus luminescens subsp. laumondii): deoC (Q7N932)
- Picosynechococcus sp. (strain ATCC 27264 / PCC 7002 / PR-6) (Agmenellum quadruplicatum): deoC (B1XI10)
- Proteus mirabilis (strain HI4320): deoC (B4EWA4)
- Pseudomonas syringae pv. syringae (strain B728a): deoC (Q4ZMV1)
- Pyrobaculum aerophilum (strain ATCC 51768 / DSM 7523 / JCM 9630 / CIP 104966 / NBRC 100827 / IM2): deoC (Q8ZXK7)
- Pyrobaculum arsenaticum (strain DSM 13514 / JCM 11321 / PZ6): deoC (A4WHP7)
- Pyrobaculum islandicum (strain DSM 4184 / JCM 9189 / GEO3): deoC (A1RU26)
- Pyrobaculum neutrophilum (strain DSM 2338 / JCM 9278 / NBRC 100436 / V24Sta) (Thermoproteus neutrophilus): deoC (B1YB76)
- Rhizobium meliloti (strain 1021) (Ensifer meliloti) (Sinorhizobium meliloti): deoC (Q92MQ3)
- Rhodococcus erythropolis (strain PR4 / NBRC 100887): deoC (C0ZUQ6)
- Rhodopirellula baltica (strain DSM 10527 / NCIMB 13988 / SH1): deoC (Q7UPT7)
- Rhodospirillum rubrum (strain ATCC 11170 / ATH 1.1.1 / DSM 467 / LMG 4362 / NCIMB 8255 / S1): deoC (Q2RRZ2)
- Salmonella dublin (strain CT_02021853): deoC (B5FTC5)
- Salmonella heidelberg (strain SL476): deoC (B4TGZ9)
- Salmonella typhi: deoC (Q8Z0U3)
- Salmonella typhimurium (strain LT2 / SGSC1412 / ATCC 700720): deoC (Q8ZJV8)
- Serratia proteamaculans (strain 568): deoC (A8G9H6)
- Shewanella amazonensis (strain ATCC BAA-1098 / SB2B): deoC (A1S474)
- Shewanella baltica (strain OS155 / ATCC BAA-1091): deoC (A3D7J4)
- Shewanella baltica (strain OS185): deoC (A6WRB8)
- Shewanella baltica (strain OS195): deoC (A9KZ80)
- Shewanella baltica (strain OS223): deoC (B8E6P4)
- Shewanella frigidimarina (strain NCIMB 400): deoC (Q086G0)
- Shewanella halifaxensis (strain HAW-EB4): deoC (B0TQ91)
- Shewanella loihica (strain ATCC BAA-1088 / PV-4): deoC (A3QGT3)
- Shewanella oneidensis (strain ATCC 700550 / JCM 31522 / CIP 106686 / LMG 19005 / NCIMB 14063 / MR-1): deoC (Q8EHK4)
- Shewanella pealeana (strain ATCC 700345 / ANG-SQ1): deoC (A8H728)
- Shewanella piezotolerans (strain WP3 / JCM 13877): deoC (B8CKI4)
- Shewanella putrefaciens (strain CN-32 / ATCC BAA-453): deoC (A4Y9A8)
- Shewanella sediminis (strain HAW-EB3): deoC (A8FYQ9)
- Shewanella sp. (strain ANA-3): deoC (A0KU07)
- Shewanella sp. (strain MR-4): deoC (Q0HLF0)
- Shewanella sp. (strain MR-7): deoC (Q0HXQ4)
- Shewanella sp. (strain W3-18-1): deoC (A1RH87)
- Shewanella woodyi (strain ATCC 51908 / MS32): deoC (B1KRP8)
- Shigella boydii serotype 18 (strain CDC 3083-94 / BS512): deoC (B2TZR4)
- Shigella boydii serotype 4 (strain Sb227): deoC (Q31SV8)
- Shigella dysenteriae serotype 1 (strain Sd197): deoC (Q327L5)
- Shigella flexneri: deoC (Q83P02)
- Shigella flexneri serotype 5b (strain 8401): deoC (Q0SX30)
- Shigella sonnei (strain Ss046): deoC (Q3YU12)
- Shouchella clausii (strain KSM-K16) (Alkalihalobacillus clausii): deoC (Q5WHF4)
- Sinorhizobium medicae (strain WSM419) (Ensifer medicae): deoC (A6UCC1)
- Staphylococcus aureus (strain COL): deoC1 (Q5HJN0), deoC2 (Q5HE63)
- Staphylococcus aureus (strain MRSA252): deoC1 (Q6GKG7), deoC2 (Q6GET8)
- Staphylococcus aureus (strain MSSA476): deoC1 (Q6GCY6), deoC2 (Q6G7H3)
- Staphylococcus aureus (strain MW2): deoC1 (Q8NYR1), deoC2 (Q8NVF5)
- Staphylococcus aureus (strain Mu50 / ATCC 700699): deoC1 (P61108), deoC2 (P61084)
- Staphylococcus aureus (strain N315): deoC1 (P99102), deoC2 (P99174)
- Staphylococcus aureus (strain bovine RF122 / ET3-1): deoC1 (Q2YUU4), deoC2 (Q2YUL6)
- Staphylococcus carnosus (strain TM300): deoC (B9DMC3)
- Staphylococcus epidermidis (strain ATCC 12228 / FDA PCI 1200): deoC (Q8CNH7)
- Staphylococcus epidermidis (strain ATCC 35984 / DSM 28319 / BCRC 17069 / CCUG 31568 / BM 3577 / RP62A): deoC (Q5HM84)
- Staphylococcus haemolyticus (strain JCSC1435): deoC (Q4L819)
- Staphylococcus saprophyticus subsp. saprophyticus (strain ATCC 15305 / DSM 20229 / NCIMB 8711 / NCTC 7292 / S-41): deoC (Q49Z84)
- Streptococcus agalactiae serotype III (strain NEM316): deoC (Q8E2U1)
- Streptococcus agalactiae serotype Ia (strain ATCC 27591 / A909 / CDC SS700): deoC (Q3JYQ4)
- Streptococcus agalactiae serotype V (strain ATCC BAA-611 / 2603 V/R): deoC (Q8DWZ0)
- Streptococcus equi subsp. equi (strain 4047): deoC (C0M9B0)
- Streptococcus equi subsp. zooepidemicus (strain H70): deoC (C0MG52)
- Streptococcus equi subsp. zooepidemicus (strain MGCS10565): deoC (B4U2S5)
- Streptococcus gordonii (strain Challis / ATCC 35105 / BCRC 15272 / CH1 / DL1 / V288): deoC (A8AX59)
- Streptococcus mutans serotype c (strain ATCC 700610 / UA159): deoC (Q8DU34)
- Streptococcus pneumoniae (strain 70585): deoC (C1C6H7)
- Streptococcus pneumoniae (strain ATCC 700669 / Spain 23F-1): deoC (B8ZNP4)
- Streptococcus pneumoniae (strain ATCC BAA-255 / R6): deoC (Q8DQC4)
- Streptococcus pneumoniae (strain CGSP14): deoC (B2INW0)
- Streptococcus pneumoniae (strain Hungary19A-6): deoC (B1IB13)
- Streptococcus pneumoniae (strain JJA): deoC (C1CDJ0)
- Streptococcus pneumoniae (strain P1031): deoC (C1CJT2)
- Streptococcus pneumoniae (strain Taiwan19F-14): deoC (C1CS48)
- Streptococcus pneumoniae serotype 19F (strain G54): deoC (B5E3L5)
- Streptococcus pneumoniae serotype 2 (strain D39 / NCTC 7466): deoC (Q04L69)
- Streptococcus pneumoniae serotype 4 (strain ATCC BAA-334 / TIGR4): deoC (Q97RH2)
- Streptococcus pyogenes serotype M1: deoC (Q99Y51)
- Streptococcus pyogenes serotype M12 (strain MGAS2096): deoC (Q1J9Z9)
- Streptococcus pyogenes serotype M12 (strain MGAS9429): deoC (Q1JK46)
- Streptococcus pyogenes serotype M18 (strain MGAS8232): deoC (P63932)
- Streptococcus pyogenes serotype M2 (strain MGAS10270): deoC (Q1JF38)
- Streptococcus pyogenes serotype M28 (strain MGAS6180): deoC (Q48RH2)
- Streptococcus pyogenes serotype M3 (strain ATCC BAA-595 / MGAS315): deoC (P0DA62)
- Streptococcus pyogenes serotype M3 (strain SSI-1): deoC (P0DA63)
- Streptococcus pyogenes serotype M4 (strain MGAS10750): deoC (Q1J4Z3)
- Streptococcus pyogenes serotype M49 (strain NZ131): deoC (B5XID8)
- Streptococcus pyogenes serotype M5 (strain Manfredo): deoC (A2RCN4)
- Streptococcus pyogenes serotype M6 (strain ATCC BAA-946 / MGAS10394): deoC (Q5XA31)
- Streptococcus sanguinis (strain SK36): deoC (A3CMP6)
- Streptococcus suis (strain 05ZYH33): deoC (A4VVB2)
- Streptococcus suis (strain 98HAH33): deoC (A4W1L5)
- Streptococcus uberis (strain ATCC BAA-854 / 0140J): deoC (B9DS93)
- Symbiobacterium thermophilum (strain DSM 24528 / JCM 14929 / IAM 14863 / T): deoC (Q67RZ3)
- Synechococcus sp. (strain ATCC 27144 / PCC 6301 / SAUG 1402/1) (Anacystis nidulans): deoC (Q5N4L8)
- Synechocystis sp. (strain ATCC 27184 / PCC 6803 / Kazusa): deoC (P73618)
- Syntrophotalea carbinolica (strain DSM 2380 / NBRC 103641 / GraBd1) (Pelobacter carbinolicus): deoC (Q3A247)
- Thermoanaerobacter pseudethanolicus (strain ATCC 33223 / 39E) (Clostridium thermohydrosulfuricum): deoC (B0KA53)
- Thermoanaerobacter sp. (strain X514): deoC (B0K709)
- Thermococcus gammatolerans (strain DSM 15229 / JCM 11827 / EJ3): deoC (C5A366)
- Thermococcus kodakarensis (strain ATCC BAA-918 / JCM 12380 / KOD1) (Pyrococcus kodakaraensis (strain KOD1)): deoC (Q877I0)
- Thermoplasma acidophilum (strain ATCC 25905 / DSM 1728 / JCM 9062 / NBRC 15155 / AMRC-C165): deoC (Q9HKB7)
- Thermoplasma volcanium (strain ATCC 51530 / DSM 4299 / JCM 9571 / NBRC 15438 / GSS1): deoC (Q97CC6)
- Thermosynechococcus vestitus (strain NIES-2133 / IAM M-273 / BP-1): deoC (Q8DJZ1)
- Thermotoga maritima (strain ATCC 43589 / DSM 3109 / JCM 10099 / NBRC 100826 / MSB8): deoC (Q9X1P5)
- Thermotoga petrophila (strain ATCC BAA-488 / DSM 13995 / JCM 10881 / RKU-1): deoC (A5IM24)
- Thermotoga sp. (strain RQ2): deoC (B1LB68)
- Thermus thermophilus (strain ATCC 27634 / DSM 579 / HB8): deoC (Q5SJ28)
- Thermus thermophilus (strain ATCC BAA-163 / DSM 7039 / HB27): deoC (Q72JE9)
- Treponema denticola (strain ATCC 35405 / DSM 14222 / CIP 103919 / JCM 8153 / KCTC 15104): deoC (Q73QJ5)
- Treponema pallidum (strain DSM 117211 / Nichols): deoC (O83288)
- Treponema pallidum subsp. pallidum (strain SS14): deoC (B2S2L2)
- Trichormus variabilis (strain ATCC 29413 / PCC 7937) (Anabaena variabilis): deoC (Q3MF82)
- Ureaplasma parvum serovar 3 (strain ATCC 27815 / 27 / NCTC 11736): deoC (B1AJM6)
- Ureaplasma parvum serovar 3 (strain ATCC 700970): deoC (Q9PPQ4)
- Ureaplasma urealyticum serovar 10 (strain ATCC 33699 / Western): deoC (B5ZCA0)
- Vibrio atlanticus (strain LGP32) (Vibrio splendidus (strain Mel32)): deoC (B7VJF8)
- Vibrio campbellii (strain ATCC BAA-1116): deoC (A7MUW7)
- Vibrio cholerae serotype O1 (strain ATCC 39315 / El Tor Inaba N16961): deoC (Q9KPL7)
- Vibrio cholerae serotype O1 (strain ATCC 39541 / Classical Ogawa 395 / O395): deoC (A5F5S6)
- Vibrio cholerae serotype O1 (strain M66-2): deoC (C3LQC2)
- Vibrio parahaemolyticus serotype O3:K6 (strain RIMD 2210633): deoC (Q87M22)
- Vibrio vulnificus (strain CMCP6): deoC (Q8DBT2)
- Vibrio vulnificus (strain YJ016): deoC1 (Q7MP37), deoC2 (Q7MI38)
- Yersinia enterocolitica serotype O:8 / biotype 1B (strain NCTC 13174 / 8081): deoC (A1JM38)
- Yersinia pestis: deoC1 (Q8ZGH4), deoC2 (Q8ZIQ4)
- Yersinia pestis (strain Pestoides F): deoC (A4TN86)
- Yersinia pestis bv. Antiqua (strain Angola): deoC (A9R4U4)
- Yersinia pestis bv. Antiqua (strain Antiqua): deoC (Q1CAE0)
- Yersinia pestis bv. Antiqua (strain Nepal516): deoC (Q1CG96)
- Yersinia pseudotuberculosis serotype I (strain IP32953): deoC1 (Q66CP8), deoC2 (Q66EW0)
- Yersinia pseudotuberculosis serotype IB (strain PB1/+): deoC (B2K9V8)
- Yersinia pseudotuberculosis serotype O:1b (strain IP 31758): deoC (A7FK39)
- Yersinia pseudotuberculosis serotype O:3 (strain YPIII): deoC (B1JRK6)
